Pathway figure: Elucidation of WW domain ligand binding specificities in the Hippo pathway reveals STXBP4 as YAP inhibitor
Paper: PMC6939200
Possible Homo sapiens genes, matched automatically to the figure's text: CTNNB1, CDH1, STXBP4, AMOT
